# 3alpha-hydroxysteroid 3-dehydrogenase (Si-specific)
EC 1.1.1.50
Class: Oxidoreductases > Acting on the CH-OH group of donors > With NAD+ or NADP+ as acceptor
Systematic name: 3alpha-hydroxysteroid:NAD(P)+ 3-oxidoreductase (Si-specific)
Also called: hydroxyprostaglandin dehydrogenase; 3alpha-hydroxysteroid oxidoreductase; sterognost 3alpha; 3alpha-hydroxysteroid dehydrogenase (B-specific); 3alpha-hydroxysteroid 3-dehydrogenase (B-specific); 3alpha-hydroxysteroid:NAD(P)+ 3-oxidoreductase (B-specific)

Reaction
- a 3alpha-hydroxysteroid + NAD(P)+ = a 3-oxosteroid + NAD(P)H + H+

Reactions in KEGG
- Etiocholanolone + NAD+ <=> 5beta-Androstane-3,17-dione + NADH + H+ (R04309)
- Androsterone + NAD+ <=> 5alpha-Androstane-3,17-dione + NADH + H+ (R02476)
- Androsterone + NADP+ <=> 5alpha-Androstane-3,17-dione + NADPH + H+ (R02477)
- 3alpha-Hydroxysteroid + NAD+ <=> 3-Oxosteroid + NADH + H+ (R10422)
- 3alpha-Hydroxysteroid + NADP+ <=> 3-Oxosteroid + NADPH + H+ (R10423)
- Androstan-3alpha,17beta-diol + NADP+ <=> Dihydrotestosterone + NADPH + H+ (R08963)
- Etiocholanolone + NADP+ <=> 5beta-Androstane-3,17-dione + NADPH + H+ (R04310)
- 3alpha,7alpha-Dihydroxy-5beta-cholestane + NAD+ <=> 7alpha-Hydroxy-5beta-cholestan-3-one + NADH + H+ (R04818)
- 3alpha,7alpha-Dihydroxy-5beta-cholestane + NADP+ <=> 7alpha-Hydroxy-5beta-cholestan-3-one + NADPH + H+ (R04819)
- 3alpha,7alpha,12alpha-Trihydroxy-5beta-cholestane + NAD+ <=> 7alpha,12alpha-Dihydroxy-5beta-cholestan-3-one + NADH + H+ (R04824)
- 3alpha,7alpha,12alpha-Trihydroxy-5beta-cholestane + NADP+ <=> 7alpha,12alpha-Dihydroxy-5beta-cholestan-3-one + NADPH + H+ (R04825)
- Tetrahydrocortisone + NAD+ <=> 17alpha,21-Dihydroxy-5beta-pregnane-3,11,20-trione + NADH + H+ (R04829)
- Tetrahydrocortisone + NADP+ <=> 17alpha,21-Dihydroxy-5beta-pregnane-3,11,20-trione + NADPH + H+ (R04830)
- Urocortisol + NAD+ <=> Dihydrocortisol + NADH + H+ (R04832)
- Urocortisol + NADP+ <=> Dihydrocortisol + NADPH + H+ (R04833)
- 3alpha,11beta,21-Trihydroxy-20-oxo-5beta-pregnan-18-al + NAD+ <=> 11beta,21-Dihydroxy-3,20-oxo-5beta-pregnan-18-al + NADH + H+ (R04835)
- 3alpha,11beta,21-Trihydroxy-20-oxo-5beta-pregnan-18-al + NADP+ <=> 11beta,21-Dihydroxy-3,20-oxo-5beta-pregnan-18-al + NADPH + H+ (R04836)
- Tetrahydrocorticosterone + NAD+ <=> 11beta,21-Dihydroxy-5beta-pregnane-3,20-dione + NADH + H+ (R04837)
- Tetrahydrocorticosterone + NADP+ <=> 11beta,21-Dihydroxy-5beta-pregnane-3,20-dione + NADPH + H+ (R04838)
- 3alpha,21-Dihydroxy-5beta-pregnane-11,20-dione + NAD+ <=> 21-Hydroxy-5beta-pregnane-3,11,20-trione + NADH + H+ (R04842)
- 3alpha,21-Dihydroxy-5beta-pregnane-11,20-dione + NADP+ <=> 21-Hydroxy-5beta-pregnane-3,11,20-trione + NADPH + H+ (R04843)
- Pregnanolone + NAD+ <=> 5beta-Pregnane-3,20-dione + NADH + H+ (R04845)
- Pregnanolone + NADP+ <=> 5beta-Pregnane-3,20-dione + NADPH + H+ (R04846)

Substrates
- 3alpha-hydroxysteroid; NAD+; NADP+

Products
- 3-oxosteroid; NADH; NADPH; H+

Pathways
- Primary bile acid biosynthesis (map00120)
- Steroid hormone biosynthesis (map00140)
- Metabolic pathways (map01100)

Comment
- The enzyme acts on androsterone and other 3alpha-hydroxysteroids and on 9-, 11- and 15-hydroxyprostaglandin. Si-specific with respect to NAD+ or NADP+. cf. EC 1.1.1.213, 3alpha-hydroxysteroid 3-dehydrogenase (Re-specific).

Orthologs
- 3alpha-hydroxysteroid 3-dehydrogenase / chlordecone reductase (AKR1C4, K00037): human AKR1C4

History
- EC 1.1.1.50 created 1961, modified 1986, modified 1990, modified 2012, modified 2013

References
- JARABAK J and TALALAY P. Stereospecificity of hydrogen transfer by pyridine nucleotide-linked hydroxysteroid dehydrogenases. J Biol Chem 235:2147-51 (1960) PMID:14406805
- KOCHAKIAN CD et al. Comparisons of the oxidation of C19-hydroxysteroids by guinea pig liver homogenates. J Biol Chem 224:811-8 (1957) PMID:13405910
- MARCUS PI and TALALAY P. Induction and purification of alpha- and beta-hydroxysteroid dehydrogenases. J Biol Chem 218:661-74 (1956) PMID:13295221
- Penning TM and Sharp RB. Prostaglandin dehydrogenase activity of purified rat liver 3 alpha-hydroxysteroid dehydrogenase. Biochem Biophys Res Commun 148:646-52 (1987) PMID:3479982
